HTR2B (Homo sapiens): relations recorded in Comparative Toxicogenomics Database
Gene-to-gene relations here were derived automatically, often by joining two papers through a shared chemical. They need not mean that one gene acts on the other.

HTR2B changes the state of ITPR1 [PMID 15625277, 33408296].
HTR2B controls production of 1D-myo-inositol 1,4,5-trisphosphate [PMID 15625277].
HTR2B has its expression controlled by INS [PMID 28628672]; TNF [PMID 30096344].
HTR2B has its state changed by CAT [PMID 9857084, 11435997, 27449567]; HTR1D [PMID 9857084, 17203304, 27449567]; ITGB3 [PMID 9857084, 16724005, 17203304, 27449567]; MAOA [PMID 9857084, 18405062, 27449567]; PARP1 [PMID 9857084, 21990073, 27449567]; SLC6A4 [PMID 9857084, 17203304, 27449567]; TPH1 [PMID 9857084, 17203304, 18405062, 27449567].
HTR2B is affected by 17beta-estradiol [PMID 31614463]; 3,4-methylenedioxymethamphetamine [PMID 29458138]; 3-isobutyl-1-methyl-7H-xanthine [PMID 28628672]; Copper [PMID 24690739]; Dasatinib [PMID 20579391]; Delta(9)-tetrahydrocannabinol; Lactic Acid [PMID 30851411]; Methylergometrine; Methylergonovine; aflatoxin B1 [PMID 30157460]; aldehyde [PMID 25014914]; benzo[a]pyrene [PMID 27901495]; bisphenol A [PMID 26063408, 27685785, 29275510, 31601247]; bortezomib [PMID 20977926]; butanal [PMID 26079696]; dexamethasone [PMID 28628672]; disulfiram [PMID 24690739]; ergotamine; fenfluramine [PMID 22140631]; hexadecanoic acid [PMID 27133527]; indometacin [PMID 28628672]; lysergic acid diethylamide; mifepristone [PMID 17584828]; pentanal [PMID 26079696]; progesterone [PMID 21795739].
HTR2B is affected by propanal [PMID 26079696]; serotonin; silver molecular entity [PMID 30096344]; valproic acid [PMID 29154799].